A partial diagram of the phenylpropanoid pathway showing intermediates and enzymes involved in isoflavone synthesis, as well as some branch pathways
Production of the Isoflavones Genistein and Daidzein in Non-Legume Dicot and Monocot Tissues. Oliver Yu, et al. Plant Physiol. 2000 Oct;124(2):781-794. PMC59182, F1

A partial diagram of the phenylpropanoid pathway showing intermediates and enzymes involved in isoflavone synthesis, as well as some branch pathways. The enzymes in bold are encoded by genes expressed as transgenes in this study. Genes encoding the underlined enzymes have been shown to be activated in maize by C1 and R. Dotted arrows represent multiple steps. Enzymes are indicated in italics.
